MetaCyc pathway: glycerol and glycerophosphodiester degradation

3 reactions in ModelSEED biochemistry, ordered through shared intermediates.

1. rxn00615 | ATP:glycerol 3-phosphotransferase | ATP + Glycerol <=> ADP + H+ + Glycerol-3-phosphate | EC 2.7.1.30; dG'0 -3.1 +/- 0.5 kcal/mol (eQuilibrator)
2. rxn26196 | anaerobic glycerol-3-phosphate dehydrogenase | Glycerol-3-phosphate + ETR-Quinones <=> Glycerone-phosphate + ETR-Quinols | EC 1.1.5.3
3. rxn19868 | glycerophosphodiester phosphodiesterase | H2O + Glycerophosphodiesters <=> H+ + Glycerol-3-phosphate + Alcohols | EC 3.1.4.46

Classes: Glycerol Degradation; Alcohol Degradation; Degradation/Utilization/Assimilation

Contains: glycerol degradation I; glycerophosphodiester degradation